Caption: A: Immune regulatory mechanisms fail within the islet as diabetes progresses. Tregs present in the islet initially control the immune response. However, declining concentrations of IL-2 and increasing concentration of IL-21 result in decreased Treg number and function and increases in effector CD4+ T cells. The high concentration of IL-21 also promotes CTL and B cell function in the islet. Increasing concentrations of IL-7 results in downregulation of PD-1 expression on Tregs and effector CD4+ T cells, which promotes beta-cell destruction through failure of the PD-1/PDL-1 pathway. B: Islet environment promotes CTL function. Beta-cell antigen presentation promotes local proliferation of CTLs within the islet, increasing insulitis development. CTLs also respond to cytokines present in the islet, and this may increase the expression of cytotoxic markers, including granzymeB and IFNγ, and CTL function. CTLs within the islet are also stimulated to form an effector memory CTL pool.
Paper: Pathogenic Mechanisms in Type 1 Diabetes: The Islet is Both Target and Driver of Disease. Kate L. Graham, et al. Rev Diabet Stud. 2012 Winter;9(4):148-168. PMC3740688, Figure 3
Pathway figure: Pathogenic Mechanisms in Type 1 Diabetes: The Islet is Both Target and Driver of Disease
